Causal activity model. Organism: Mus musculus.

1. activity of Nfkbiz [PMID 15491998]
   occurs in: face [PMID 15491998]
   part of: skin development [PMID 15491998]

2. activity of Nfkbiz [PMID 15491998]
   occurs in: neck [PMID 15491998]
   part of: skin development [PMID 15491998]

3. activity of Nfkbiz [PMID 15491998]
   occurs in: serum [PMID 15491998]
   part of: immunoglobulin production [PMID 15491998]

4. activity of Nfkbiz [PMID 15491998]
   occurs in: skin [PMID 15491998]
   part of: inflammatory response [PMID 15491998]

5. activity of Nfkbiz [PMID 15491998]
   occurs in: skin [PMID 15491998]
   part of: chemokine production [PMID 15491998]

6. activity of Nfkbiz [PMID 15491998]
   occurs in: skin [PMID 15491998]
   part of: gene expression [PMID 15491998]

7. activity of Nfkbiz [PMID 15491998]
   part of: skin epidermis development [PMID 15491998]

8. activity of Nfkbiz [PMID 15491998]
   occurs in: keratinocyte [PMID 15491998]

9. activity of Nfkbiz [PMID 15491998]
   occurs in: skin [PMID 15491998]

10. activity of Nfkbiz [PMID 15491998]
   part of: keratinocyte activation [PMID 15491998]

Gene products: Nfkbiz

Model: Nfkbiz mouse PMID:15491998